A compound

Properties
- Formula: C6H7NO
- Exact mass: 109.0528
- Mol weight: 109.13

This compound is m-Aminophenol.
KEGG compound C05058
Also called: 3-Aminophenol; 3-Hydroxyaniline

Cross-references
- CAS: 591-27-5
- PubChem: 7517
- ChEBI: 28924
- PDB-CCD: K5V[PDBj]
- J-GLOBAL: J1.644F
